# DVU1419 regulon

Organism: Desulfovibrio desulfuricans G20
Source: RegPrecise 3
Regulator type: Transcription factor
Size: 2 genes in 1 operons
Method: comparative genomics reconstruction; positions are relative to the first gene's start codon

Regulated operons:
- hydH-atoC. Site: TGTGCAAGATATTGCGCA at -141 (score 5.6). Genes: hydH (Dde_1684): PAS/PAC sensor signal transduction histidine kinase; atoC (Dde_1685): two component, sigma54 specific, transcriptional regulator, Fis family.

Regulator family: Fis
Regulator locus tag: Dde_1685
Regulog: DVU1419 - Desulfovibrionales
